an inositol-1-phosphodihydroceramide (cpd37933) in ModelSEED biochemistry

formula C11H19NO11PR2, charge -1; SMILES *C[C@@H](O)[C@H](COP(=O)([O-])O[C@@H]1[C@H](O)[C@H](O)[C@@H](O)[C@H](O)[C@H]1O)NC(*)=O

Synonyms: N-acylsphinganine-(1D-myo-inositol)(1-)

ChEBI 139052

Consumed in:
- GDP-mannose + an inositol-1-phosphodihydroceramide <=> GDP + H+ + a mannosylinositol-1-phosphoceramide (rxn53926)
- GDP-mannose + an inositol-1-phosphodihydroceramide <=> GDP + H+ + an alpha-D-mannosylinositol-1-phosphodihydroceramide (rxn56068)